Transcription factor: ONECUT2 (one cut homeobox 2)
Species: Homo sapiens
Database: CollecTRI
Content: signed transcription factor to target gene interactions collected from curated and text-mined resources

Activated targets (1):
- MITF (melanocyte inducing transcription factor): ExTRI, GOA, TRRUST; PMID 11478782

Repressed targets (1):
- SYTL4 (synaptotagmin like 4): DoRothEA-A, ExTRI, HTRI, TRRUST; PMID 16831872

Targets with no sign in the literature, counted as activated by default (2):
- TBX21 (T-box transcription factor 21): ExTRI; PMID 18418398
- ADA (adenosine deaminase): GEREDB; PMID 20354101
